5-Hydroxy-2,4-dioxopentanoate (cpd16315) in ModelSEED biochemistry

formula C5H5O5, charge -1, mass 145.0

Formed in:
- Pyruvate + H+ + Glycolate <=> H2O + 5-Hydroxy-2,4-dioxopentanoate (rxn11554)
- NAD + 2-Dehydro-3-deoxy-D-pentonate <=> NADH + H+ + 5-Hydroxy-2,4-dioxopentanoate (rxn11600)